Organism: Renibacterium salmoninarum (strain ATCC 33209 / DSM 20767 / JCM 11484 / NBRC 15589 / NCIMB 2235)

Sub-pathway: L-valine from pyruvate
Step 2 of 4: Ketol-acid reductoisomerase (NADP(+)), gene ilvC (RSal33209_1045), UniProt A9WP08, EC 1.1.1.86
  (2R)-2,3-dihydroxy-3-methylbutanoate + NADP(+) = (2S)-2-acetolactate + NADPH + H(+) [RHEA:22068]
  (2R,3R)-2,3-dihydroxy-3-methylpentanoate + NADP(+) = (S)-2-ethyl-2-hydroxy-3-oxobutanoate + NADPH + H(+) [RHEA:13493]
  Cofactors: Mg(2+)
  Evidence for the pathway: by sequence model
Step 3 of 4: Dihydroxy-acid dehydratase, gene ilvD (RSal33209_1042), UniProt A9WP05, EC 4.2.1.9
  (2R)-2,3-dihydroxy-3-methylbutanoate => 3-methyl-2-oxobutanoate + H2O [RHEA:24809]
  (2R,3R)-2,3-dihydroxy-3-methylpentanoate => (S)-3-methyl-2-oxopentanoate + H2O [RHEA:27694]
  Cofactors: [2Fe-2S] cluster, Mg(2+)
  Function: Functions in the biosynthesis of branched-chain amino acids. Catalyzes the dehydration of (2R,3R)-2,3-dihydroxy-3-methylpentanoate (2,3-dihydroxy-3-methylvalerate) into 2-oxo-3-methylpentanoate (2-oxo-3-methylvalerate) and of (2R)-2,3-dihydroxy-3-methylbutanoate (2,3-dihydroxyisovalerate) into 2-oxo-3-methylbutanoate (2-oxoisovalerate), the penultimate precursor to L-isoleucine and L-valine, respectively.
  Evidence for the pathway: by sequence model

Pathway: L-valine biosynthesis (amino-acid biosynthesis) in Renibacterium salmoninarum (strain ATCC 33209 / DSM 20767 / JCM 11484 / NBRC 15589 / NCIMB 2235).
